Regulon: Rex regulon
Organism: Thermosipho melanesiensis BI429
Source: RegPrecise 3
Regulator type: Transcription factor
Regulation mode: repressor
Size: 19 genes in 7 operons
Method: comparative genomics reconstruction; positions are relative to the first gene's start codon
Biological process: Energy metabolism
Effector: NADH
Regulator family: Rex
Regulator locus tag: Tmel_1209
Regulog: Rex - Thermotogales

Regulated operons:
Operon TM1420-TM1421-TM1423-hydC-hydB-hydA-rex1
  Sites: TcGTGAAAAaTaTaACgt at -43 (score 5); acGTtAtttaTTTCACgA at -29 (score 4.9)
  TM1420 (Tmel_0495): Fe-hydrogenase, thioredoxin subunit, 2Fe-2S cluster binding protein
  TM1421 (Tmel_0494): Fe-hydrogenase, 2Fe-2S iron-sulfur cluster binding protein
  TM1423 (Tmel_0493): predicted protein serine/threonine phosphatase
  hydC (Tmel_0492): Fe-hydrogenase, gamma subunit, FeS cluster containing
  hydB (Tmel_0491): Fe-hydrogenase, beta subunit, FeS cluster, FMN, NAD(P)H dehydrogenase activity
  hydA (Tmel_0490): Fe-hydrogenase, alpha subunit, FeS cluster, hydrogenase activity
  rex1 (Tmel_0489): Redox sensitive transcriptional regulator paralog, Rex family
Operon adhA
  Sites: ccGTGAAAAaaaTaACgA at -95 (score 4.7); TTGTGAAAATATTCACAG at -29 (score 5.1)
  adhA (Tmel_0139): Alcohol dehydrogenase (EC 1.1.1.1), Fe-dependent
Operon noxE2
  Site: TAGTTAAAAAAATCACAA at -31 (score 5.2)
  noxE2 (Tmel_0141): NADH oxidase (EC 1.6.99.3)
Operon hycD
  Site: TTGTGAtAtaaTTtACtt at -108 (score 4.7)
  hycD (Tmel_1601): NAD-reducing Fe-hydrogenase, subunit HycD (EC 1.12.7.2)
Operon noxE
  Site: TTGTGAAAAATATATCAT at -59 (score 4.9)
  noxE (Tmel_1229): NADH oxidase (EC 1.6.99.3)
Operon gap-pgk-tpi
  Site: TaGTaAAAtTTTTCACgA at -45 (score 5.2)
  gap (Tmel_1266): NAD-dependent glyceraldehyde-3-phosphate dehydrogenase (EC 1.2.1.12)
  pgk (Tmel_1265): Phosphoglycerate kinase (EC 2.7.2.3)
  tpi (Tmel_1264): Triosephosphate isomerase (EC 5.3.1.1)
Operon hycA-hycB-hycC-hycE-hycF
  Sites: aaGTGAAttTTTTtACtt at -68 (score 4.5); TTGTGAAAAacaTgtCgA at 9 (score 4.2)
  hycA (Tmel_1172): NAD-reducing Fe-hydrogenase, subunit HycA (EC 1.12.7.2)
  hycB (Tmel_1171): NAD-reducing Fe-hydrogenase, subunit HycB (EC 1.12.7.2)
  hycC (Tmel_1170): NAD-reducing Fe-hydrogenase, subunit HycC (EC 1.12.7.2)
  hycE (Tmel_1169): NAD-reducing Fe-hydrogenase, subunit HycE (EC 1.12.7.2)
  hycF (Tmel_1168): NAD-reducing Fe-hydrogenase, subunit HycF (EC 1.12.7.2)
